Pathway figure: HMGB1-TLR4 signaling mediates liver I/R injury
Paper: Emerging Role of High-Mobility Group Box 1 (HMGB1) in Liver Diseases. Ruochan Chen, et al. Mol Med. 2013;19(1):357-366. PMC3883963, F3
Text mining of the figure suggests these Homo sapiens genes: TLR4, HMGB1, CD14, TNF

Caption: HMGB1-TLR4 signaling mediates liver I/R injury. HMGB1 is an early mediator of injury and inflammation in liver I/R, and TLR4 is the major receptor that is involved in the process by which the JNK MAPK/NF-κB pathway is activated. The release of HMGB1 in liver I/R requires TLR4 but not CD14. Different strategies of HMGB1-TLR4 pathway inhibition as indicated have been shown to reduce liver I/R injury.
